A compound

[Properties]
* Formula: C7H4O6
* Exact mass: 184.0008
* Mol weight: 184.10

[Reactions]
* Gallate + Oxygen <=> this compound + H2O (R03549, EC 1.13.11.3)
* this compound + H2O <=> (1E)-4-Oxobut-1-ene-1,2,4-tricarboxylate (R04277, EC 3.1.1.57)
* 2-Hydroxy-2-hydropyrone-4,6-dicarboxylate + NAD+ <=> this compound + NADH + H+ (R04278, EC 1.1.1.312)
* 2-Hydroxy-2-hydropyrone-4,6-dicarboxylate + NADP+ <=> this compound + NADPH + H+ (R04279, EC 1.1.1.312)
* 3-O-Methylgallate + Oxygen <=> this compound + Methanol (R04280, EC 1.13.11.8, 1.13.11.-)
* 4-Carboxy-2-hydroxy-6-methoxy-6-oxohexa-2,4-dienoate <=> this compound + Methanol (R09274)

[Pathways]
* Benzoate degradation (map00362)
* Aminobenzoate degradation (map00627)
* Metabolic pathways (map01100)
* Microbial metabolism in diverse environments (map01120)

Name of this compound: 2-Pyrone-4,6-dicarboxylate
KEGG compound C03671

[Cross-references]
* PubChem: 6447
* PDB-CCD: 0GZ[PDBj]
* NIKKAJI: J1.089.989C
